Organism: Homo sapiens

Regulation collected from pathway and interaction resources:
1. ATM (Serine-protein kinase ATM) acts on [this gene product] [SPIKE; PMID 17525332]
2. AR (Androgen receptor) regulates transcription of [this gene product] [HTRIdb; PMID 20610535]
3. FOXP3 (Forkhead box protein P3) regulates transcription of [this gene product] [HTRIdb; PMID 20554955]

Intercellular roles and location: intracellular

Target: FSAF1
Identifier: Q8NDD1
Protein name: 40S small subunit processome assembly factor 1